Targets of bevacizumab and tacrolimus
Pulmonary Vascular Complications in Hereditary Hemorrhagic Telangiectasia and the Underlying Pathophysiology. Sala Bofarid, et al. Int J Mol Sci. 2021 Apr;22(7):3471. PMC8038106, F2

Schematic model of the targets of bevacizumab and tacrolimus. Bevacizumab binds VEGF signaling molecules that prevent (vascular endothelial growth factor) VEGF from binding effectively to the VEGFR2 receptor and as a result it reduces neoangiogenesis. Bevacizumab enhances the BMP9-ALK1-ENG-SMAD pathway and enhances ENG and ALK1 expression.

Possible Homo sapiens genes, matched automatically to the figure's text: BMPR2, SMAD5, SMAD1, PBK
Possible Mus musculus genes, matched automatically to the figure's text: Bmpr2, Smad5, Smad1, Pbk, ras, Smad4
